# precorrin-4/cobalt-precorrin-4 C11-methyltransferase
KEGG ortholog K05936
Symbol: cobM, cbiF
EC: 2.1.1.133, 2.1.1.271

[Reactions catalysed]
* S-Adenosyl-L-methionine + Precorrin 4 <=> S-Adenosyl-L-homocysteine + Precorrin 5 (R05181)
* Cobalt-precorrin 4 + S-Adenosyl-L-methionine <=> Cobalt-precorrin 5A + S-Adenosyl-L-homocysteine (R05810)

[Pathways]
* Porphyrin metabolism (map00860)
* Metabolic pathways (map01100)
* Biosynthesis of cofactors (map01240)

[Modules]
* Cobalamin biosynthesis, anaerobic, uroporphyrinogen III => sirohydrochlorin => cobyrinate a,c-diamide (M00924)
* Cobalamin biosynthesis, aerobic, uroporphyrinogen III => precorrin 2 => cobyrinate a,c-diamide (M00925)

[Functional classification]
* Enzymes > 2. Transferases > 2.1  Transferring one-carbon groups > 2.1.1  Methyltransferases > 2.1.1.133  precorrin-4 C11-methyltransferase
* Enzymes > 2. Transferases > 2.1  Transferring one-carbon groups > 2.1.1  Methyltransferases > 2.1.1.271  cobalt-precorrin-4 methyltransferase

[Genes in model organisms]
* Mycobacterium tuberculosis H37Rv: cobM
* Pseudomonas aeruginosa PAO1: cobM
* Synechocystis sp. PCC 6803: cbiF

[Cross-references]
* COG: COG2875
* GO: 0046026

[References]
* Roth JR et al. Characterization of the cobalamin (vitamin B12) biosynthetic genes of Salmonella typhimurium. J Bacteriol 175:3303-16 (1993) PMID:8501034
